MNXR166882: reaction in the MetaNetX namespace

Reaction: 2 Fe(II)-[cytochrome b5] (MNXM1090125) + sphinganine (MNXM733692) + O2 (MNXM735438) = 2 Fe(III)-[cytochrome b5] (MNXM1090126) + (4R)-hydroxysphinganine (MNXM1104918) + H2O (WATER)
Not balanced or not checked.

The same reaction in each source database:
- Rhea 33519: sphinganine + 2 Fe(II)-[cytochrome b5] + O2 + 2 H(+) = (4R)-hydroxysphinganine + 2 Fe(III)-[cytochrome b5] + H2O
